MNXR144079: RXN-8354.c

Reaction: UDP (MNXM1102128) + 6-O-beta-D-glucosyl-6-hydroxyflavone (MNXM14999) + H(+) (MNXM1) = UDP-alpha-D-glucose (MNXM1364019) + 6-Hydroxyflavone (MNXM14978)
Mass and charge balanced.
Compounds:
- UDP (MNXM1102128; chebi:58223), C9H11N2O12P2, charge -3, SMILES O=C1C=CN([C@@H]2O[C@H](COP(=O)([O-])OP(=O)([O-])[O-])[C@@H](O)[C@H]2O)C(=O)N1
- 6-O-beta-D-glucosyl-6-hydroxyflavone (MNXM14999; metacycM:CPD-8143), C21H20O8, charge 0, SMILES O=C1C=C(C2=CC=CC=C2)OC2=C1C=C(O[C@@H]1O[C@H](CO)[C@@H](O)[C@H](O)[C@H]1O)C=C2
- H(+) (MNXM1; mnx:PROTON), H, charge 1, SMILES [H+]
- UDP-alpha-D-glucose (MNXM1364019; chebi:58885), C15H22N2O17P2, charge -2, SMILES O=C1C=CN([C@@H]2O[C@H](COP(=O)([O-])OP(=O)([O-])O[C@H]3O[C@H](CO)[C@@H](O)[C@H](O)[C@H]3O)[C@@H](O)[C@H]2O)C(=O)N1
- 6-Hydroxyflavone (MNXM14978; chebi:34472), C15H10O3, charge 0, SMILES O=C1C=C(C2=CC=CC=C2)OC2=C1C=C(O)C=C2
EC numbers: 2.4.1; 2.4.1.-

The same reaction in each source database:
- MetaCyc RXN-8354: UDP-alpha-D-glucose + 6-hydroxyflavone => 6-O-beta-D-glucosyl-6-hydroxyflavone + UDP + H+
- ModelSEED rxn24847 (RXN-8354.c): 6-Hydroxyflavone + UDP-GLUCOSE = UDP + 6-O-beta-D-glucosyl-6-hydroxyflavone
- ModelSEED rxn37353 (RXN-8354.c.metaexp.CPD-12575): UDP-glucose + 6-Hydroxyflavone = UDP + 6-O-beta-D-glucosyl-6-hydroxyflavone
